Candidate Homo sapiens genes, from OCR of the figure and alias matching: SMAD5, SMAD1, STAR, CYP17A1

Caption: A diagram of pathways by which AGEs affect genes involved in steroid synthesis and follicular development. AGEs induce LHR mRNA expression and alter LH hormone action by inappropriate activation of ERK1/2 pathway. The interaction of AGEs with its cell membrane receptor RAGE induces StAR (Steroidogenic Acute Regulatory protein), P450scc (cholesterol side chain cleavage enzyme), CYP17A1 (17 alpha-hydroxylase and 17, 20 lyase), and 3β-HSD (3β hydroxysteroid dehydrogenase) mRNA expression levels. AGE-RAGE interaction also induces AMHR-II mRNA levels and increases SMAD 1/5/8 phosphorylation (AMH pathway). AGEs: advanced glycation end-products; RAGE: receptor for advanced glycation end-products; AMH: anti-Mullerian hormone
Paper: Relationship between Advanced Glycation End Products and Steroidogenesis in PCOS. Deepika Garg, et al. Reprod Biol Endocrinol. 2016;14:71. PMC5073880, F4
Pathway figure: Diagram of pathways by which AGEs affect genes involved in steroid synthesis and follicular development
